# Hydroxymethylpyrimidine/phosphomethylpyrimidine kinase (thiD, b2103, UniProt P76422); also called Hydroxymethylpyrimidine kinase, HMP kinase, Hydroxymethylpyrimidine phosphate kinase, HMP-P kinase, HMP-phosphate kinase, HMPP kinase

Organism: Escherichia coli K-12 MG1655
EC: 2.7.1.49, 2.7.4.7
General function: Involved in phosphomethylpyrimidine kinase activity
Specific function: Catalyzes the phosphorylation of hydroxymethylpyrimidine phosphate (HMP-P) to HMP-PP, and of HMP to HMP-P. Shows no activity with pyridoxal, pyridoxamine or pyridoxine

## Reactions
4-amino-2-methyl-5-phosphomethylpyrimidine + Adenosine triphosphate => ADP + 2-Methyl-4-amino-5-hydroxymethylpyrimidine diphosphate

## Metabolites
2-Methyl-4-amino-5-hydroxymethylpyrimidine diphosphate; 4-Amino-2-methyl-5-phosphomethylpyrimidine; 4-Amino-5-hydroxymethyl-2-methylpyrimidine; Adenosine triphosphate; ADP; Hydrogen ion

## Gene Ontology
Function: catalytic activity; kinase activity; phosphomethylpyrimidine kinase activity; transferase activity; transferase activity, transferring phosphorus-containing groups
Process: cellular aromatic compound metabolic process; cellular metabolic process; metabolic process; thiamin and derivative metabolic process; thiamin biosynthetic process; thiamin metabolic process

## References
PMID 9278503, PMID 16738553, PMID 9097040, PMID 10075431